iS_1188: Purine and Pyrimidine Biosynthesis
Organism: Shigella flexneri 2a str. 2457T
26 reactions and 22 genes.

reaction | equation | compartment | EC | gene rule | PMID
Phosphoribosylaminoimidazole carboxylase (mutase rxn) | 5-amino-1-(5-phospho-D-ribosyl)imidazole-4-carboxylate <=> 5-phosphoribosyl-5-carboxyaminoimidazole | cytosol | 5.4.99.18 | purE [S0462] | -
Aspartate carbamoyltransferase | L-Aspartate + Carbamoyl phosphate => N-Carbamoyl-L-aspartate + H+ + Phosphate | cytosol | 2.1.3.2 | (pyrI [S4508] and pyrB [S4507]) or pyrB [S4507] | -
Dihydroorotase | (S)-Dihydroorotate + H2O <=> N-Carbamoyl-L-aspartate + H+ | cytosol | 3.5.2.3 | pyrC [S1146] | -
Dihydoorotic acid dehydrogenase (quinone8) | (S)-Dihydroorotate + Ubiquinone-8 => Orotate + Ubiquinol-8 | cytosol | - | pyrD [S1011] | -
Orotate phosphoribosyltransferase | Orotidine 5'-phosphate + Diphosphate <=> Orotate + 5-Phospho-alpha-D-ribose 1-diphosphate | cytosol | 2.4.2.10 | pyrE [S4087] | -
Glutamine phosphoribosyldiphosphate amidotransferase | L-Glutamine + H2O + 5-Phospho-alpha-D-ribose 1-diphosphate => L-Glutamate + Diphosphate + 5-Phospho-beta-D-ribosylamine | cytosol | 2.4.2.14 | purF [S2523] | -
Phosphoribosylglycinamide synthase | ATP + Glycine + 5-Phospho-beta-D-ribosylamine <=> ADP + N1-(5-Phospho-D-ribosyl)glycinamide + H+ + Phosphate | cytosol | 6.3.4.13 | purD [S3658] | -
Phosphoribosylglycinamide formyltransferase | 10-Formyltetrahydrofolate + N1-(5-Phospho-D-ribosyl)glycinamide <=> N2-Formyl-N1-(5-phospho-D-ribosyl)glycinamide + H+ + 5,6,7,8-Tetrahydrofolate | cytosol | 2.1.2.2 | purN [S2693] | -
Phosphoribosylformylglycinamidine synthase | ATP + N2-Formyl-N1-(5-phospho-D-ribosyl)glycinamide + L-Glutamine + H2O => ADP + 2-(Formamido)-N1-(5-phospho-D-ribosyl)acetamidine + L-Glutamate + H+ + Phosphate | cytosol | 6.3.5.3 | purL [S2776] | -
Phosphoribosylaminoimidazole synthase | ATP + 2-(Formamido)-N1-(5-phospho-D-ribosyl)acetamidine => ADP + 5-amino-1-(5-phospho-D-ribosyl)imidazole + 2 H+ + Phosphate | cytosol | 6.3.3.1 | purM [S2692] | -
Phosphoribosylaminoimidazole carboxylase | 5-amino-1-(5-phospho-D-ribosyl)imidazole + ATP + Bicarbonate => 5-phosphoribosyl-5-carboxyaminoimidazole + ADP + H+ + Phosphate | cytosol | 6.3.4.18 | purK [S0461] | -
Phosphoribosylaminoimidazolecarboxamide formyltransferase | 10-Formyltetrahydrofolate + 5-Amino-1-(5-Phospho-D-ribosyl)imidazole-4-carboxamide <=> 5-Formamido-1-(5-phospho-D-ribosyl)imidazole-4-carboxamide + 5,6,7,8-Tetrahydrofolate | cytosol | 2.1.2.3 | purH [S3657] | -
IMP cyclohydrolase | H2O + IMP <=> 5-Formamido-1-(5-phospho-D-ribosyl)imidazole-4-carboxamide | cytosol | 2.1.2.3, 3.5.4.10 | purH [S3657] | -
GAR transformylase-T | ATP + Formate + N1-(5-Phospho-D-ribosyl)glycinamide => ADP + N2-Formyl-N1-(5-phospho-D-ribosyl)glycinamide + H+ + Phosphate | cytosol | 2.1.2.- | purT [S1925] | -
Dihydroorotic acid (menaquinone-8) | (S)-Dihydroorotate + Menaquinone 8 => Menaquinol 8 + Orotate | cytosol | - | pyrD [S1011] | -
CTP synthase (glutamine) | ATP + L-Glutamine + H2O + UTP => ADP + CTP + L-Glutamate + 2 H+ + Phosphate | cytosol | 6.3.4.2 | pyrG [S2989] | -
Phosphoribosylaminoimidazolesuccinocarboxamide synthase | 5-amino-1-(5-phospho-D-ribosyl)imidazole-4-carboxylate + L-Aspartate + ATP => (S)-2-[5-Amino-1-(5-phospho-D-ribosyl)imidazole-4-carboxamido]succinate + ADP + H+ + Phosphate | cytosol | 6.3.2.6 | purC [S2669] | -
Adenylosuccinate lyase | (S)-2-[5-Amino-1-(5-phospho-D-ribosyl)imidazole-4-carboxamido]succinate <=> 5-Amino-1-(5-Phospho-D-ribosyl)imidazole-4-carboxamide + Fumarate | cytosol | 4.3.2.2 | purB [S1233] | -
Adenylsuccinate lyase | N6-(1,2-Dicarboxyethyl)-AMP <=> AMP + Fumarate | cytosol | 4.3.2.2 | purB [S1233] | -
Fumarate dependent DHORD | (S)-Dihydroorotate + Fumarate => Orotate + Succinate | cytosol | 1.3.98.1 | - | -
Phosphoribosylaminoimidazolesuccinocarboxamide synthase | 5-amino-1-(5-phospho-D-ribosyl)imidazole-4-carboxylate + L-Aspartate + ATP <=> (S)-2-[5-Amino-1-(5-phospho-D-ribosyl)imidazole-4-carboxamido]succinate + ADP + H+ + Phosphate | cytosol | 6.3.2.6 | purC [S2669] | -
Orotidine-5'-phosphate decarboxylase | H+ + Orotidine 5'-phosphate => CO2 + UMP | cytosol | 4.1.1.23 | pyrF [S1368] | -
Adenylosuccinate synthase | L-Aspartate + GTP + IMP => N6-(1,2-Dicarboxyethyl)-AMP + GDP + 2 H+ + Phosphate | cytosol | 6.3.4.4 | purA [S4600] | -
GMP reductase | GMP + 2 H+ + Nicotinamide adenine dinucleotide phosphate - reduced => IMP + Nicotinamide adenine dinucleotide phosphate + Ammonium | cytosol | 1.7.1.7 | guaC [S0103] | -
IMP dehydrogenase | H2O + IMP + Nicotinamide adenine dinucleotide => H+ + Nicotinamide adenine dinucleotide - reduced + Xanthosine 5'-phosphate | cytosol | 1.1.1.205 | guaB [S2726] | -
GMP synthase | ATP + L-Glutamine + H2O + Xanthosine 5'-phosphate => AMP + L-Glutamate + GMP + 2 H+ + Diphosphate | cytosol | 6.3.5.2 | guaA [S2725] | -

Genes: purB, purA, purH, purK, purE, pyrI, pyrB, pyrD, pyrC, pyrG, purF, purN, guaC, guaA, purT, guaB, pyrE, purL, purD, purM, purC, pyrF